A KEGG ortholog group

## Pathways
  Cytokine-cytokine receptor interaction (map04060)
  Neuroactive ligand-receptor interaction (map04080)
  Hormone signaling (map04081)
  PI3K-Akt signaling pathway (map04151)
  JAK-STAT signaling pathway (map04630)
  map04900 (map04900)
  Prolactin signaling pathway (map04917)

## Diseases
  Hyperprolactinemia (H01388)
  Multiple fibroadenomas of the breast (H03129)

## Functional classification
  KEGG Orthology (KO) > Brite Hierarchies > Protein families: signaling and cellular processes > Cytokine receptors
  Cytokine receptors > Interleukin receptor families > Prolactin receptor family

Name of this ortholog: prolactin receptor
KEGG ortholog K05081
Symbol: PRLR

## Genes in model organisms
  Homo sapiens (human): PRLR
  Mus musculus (house mouse): Prlr
  Rattus norvegicus (rat): Prlr
  Danio rerio (zebrafish): prlra

## Cross-references
  GO: 0004925

## References
  Boutin JM et al. Identification of a cDNA encoding a long form of prolactin receptor in human hepatoma and breast cancer cells. Mol Endocrinol 3:1455-61 (1989) PMID:2558309
  Grotzinger J. Molecular mechanisms of cytokine receptor activation. Biochim Biophys Acta 1592:215-23 (2002) doi:10.1016/S0167-4889(02)00316-6
